# chondroadherin
KEGG ortholog K06248
Symbol: CHAD

## Pathways
  PI3K-Akt signaling pathway (map04151)
  Focal adhesion (map04510)
  ECM-receptor interaction (map04512)
  Integrin signaling (map04518)
  Human papillomavirus infection (map05165)

## Functional classification
  KEGG Orthology (KO) > Brite Hierarchies > Protein families: signaling and cellular processes > Proteoglycans
  Proteoglycans > Extracellular matrix (ECM) proteoglycans > Small leucine-rich proteoglycan (SLRP) family > class IV

## Genes in model organisms
  Homo sapiens (human): CHAD
  Mus musculus (house mouse): Chad
  Rattus norvegicus (rat): Chad
  Danio rerio (zebrafish): chad

## References
  Mansson B et al. Association of chondroadherin with collagen type II. J Biol Chem 276:32883-8 (2001) doi:10.1074/jbc.M101680200
  Shen Z et al. Chondroadherin expression changes in skeletal development. Biochem J 330 ( Pt 1):549-57 (1998) PMID:9461555
